# High-throughput cluster 165
Organism: Saccharomyces cerevisiae S288C
Source: YHTP2008, clusters from affinity purification and mass spectrometry

Subunits:
ARC1
GUS1
MES1

Related known complex: methionyl glutamyl tRNA synthetase complex